Reaction: N(6)-(dimethylallyl)adenosine 5'-phosphate (MNXM2134) + Reduced flavoprotein (MNXM728241) + O2 (MNXM735438) = 9-ribosyl-trans-zeatin 5'-phosphate (MNXM3375) + Oxidized flavoprotein (MNXM729105) + H2O (WATER)
Not balanced or not checked.

The same reaction in each source database:
- ModelSEED: O2 + Isopentenyl-AMP + Reduced flavoprotein = H2O + Oxidized flavoprotein + trans-Zeatin riboside monophosphate

Names: R08055

Source identifiers: ModelSEED rxn15714
MetaNetX MNXR173544
